# Meluadrine tartrate (JAN)
KEGG drug D01850
Also called: HSR 81

Properties:
Formula: C12H18ClNO2. C4H6O6
Exact mass: 393.119
Mol weight: 393.8167

Efficacy:
Tocolytic

Cross-references:
CAS: 134865-37-5
PubChem: 7848912
ChEBI: 31816
LigandBox: D01850
